A KEGG ortholog group

[Pathways]
Biosynthesis of vancomycin group antibiotics (map01055)

[Functional classification]
KEGG Orthology (KO) > Brite Hierarchies > Protein families: metabolism > Polyketide biosynthesis proteins
Polyketide biosynthesis proteins > Nonribosomal peptide tailoring proteins > Others

This ortholog is glycosyltransferase GtfC.
KEGG ortholog K16442
Symbol: gtfC

[Cross-references]
CAZy: GT1

[References]
Hubbard BK and Walsh CT. Vancomycin assembly: nature's way. Angew Chem Int Ed Engl 42:730-65 (2003) doi:10.1002/anie.200390202
